long-chain-fatty-acid---CoA ligase
EC 6.2.1.3
Class: Ligases > Forming carbon-sulfur bonds > Acid-thiol ligases
Systematic name: long-chain fatty acid:CoA ligase (AMP-forming)
Also called: acyl-CoA synthetase; fatty acid thiokinase (long chain); acyl-activating enzyme; palmitoyl-CoA synthase; lignoceroyl-CoA synthase; arachidonyl-CoA synthetase; acyl coenzyme A synthetase; acyl-CoA ligase; palmitoyl coenzyme A synthetase; thiokinase; palmitoyl-CoA ligase; acyl-coenzyme A ligase; fatty acid CoA ligase; long-chain fatty acyl coenzyme A synthetase; oleoyl-CoA synthetase; stearoyl-CoA synthetase; long chain fatty acyl-CoA synthetase; long-chain acyl CoA synthetase; fatty acid elongase; LCFA synthetase; pristanoyl-CoA synthetase; ACS3; long-chain acyl-CoA synthetase I; long-chain acyl-CoA synthetase II; fatty acyl-coenzyme A synthetase; long-chain acyl-coenzyme A synthetase; FAA1

Reaction
- ATP + a long-chain fatty acid + CoA = AMP + diphosphate + an acyl-CoA

Reactions in KEGG
- ATP + Long-chain fatty acid + CoA <=> AMP + Diphosphate + Long-chain acyl-CoA (R00390)
- ATP + Hexadecanoic acid + CoA <=> AMP + Palmitoyl-CoA + Diphosphate (R01280)

Substrates
- ATP; long-chain fatty acid; CoA

Products
- AMP; diphosphate; acyl-CoA

Pathways
- Fatty acid biosynthesis (map00061)
- Fatty acid degradation (map00071)
- Metabolic pathways (map01100)

Comment
- Acts on a wide range of long-chain saturated and unsaturated fatty acids, but the enzymes from different tissues show some variation in specificity. The liver enzyme acts on acids from C6 to C20; that from brain shows high activity up to C24.

Orthologs
- long-chain-fatty-acid---CoA ligase (ACSL, fadD, K01897): human ACSL1, ACSL3, ACSL4, ACSL6, ACSL5; budding yeast FAA2, FAA3, FAA4, FAA1; Arabidopsis LACS2, LACS3, LACS9, LACS8, LACS1, LACS6, AAE16, AT4G11030, AAE15, LACS4, LACS7; E. coli fadD
- solute carrier family 27 (fatty acid transporter), member 2 (SLC27A2, FACVL1, K08746): human SLC27A2
- long-chain-fatty-acid---CoA ligase (fadD13, K28161)
- long-chain-fatty-acid---CoA ligase (ACSBG, K15013): human ACSBG1, ACSBG2

History
- EC 6.2.1.3 created 1961, modified 1989, modified 2011

References
- Bakken AM and Farstad M. Identical subcellular distribution of palmitoyl-CoA and arachidonoyl-CoA synthetase activities in human blood platelets. Biochem J 261:71-6 (1989) PMID:2528345
- Hosaka K et al. Acyl-coenzyme-A synthetase I from Candida lipolytica. Purification, properties and immunochemical studies. Eur J Biochem 93:197-203 (1979) PMID:108099
- Nagamatsu K et al. Lignoceroyl-coenzyme A synthetase from developing rat brain: partial purification, characterization and comparison with palmitoyl-coenzyme A synthetase activity and liver enzyme. Biochim Biophys Acta 836:80-8 (1985) PMID:3161545
- Tanaka T et al. Purification and properties of long-chain acyl-coenzyme-A synthetase from rat liver. Eur J Biochem 98:165-72 (1979) PMID:467438
